TTC24 (Homo sapiens): relations recorded in Comparative Toxicogenomics Database

TTC24 is affected by Aflatoxin B2 alpha [PMID 30157460]; Vitamin E [PMID 19244175]; aflatoxin B1 [PMID 30157460]; aristolochic acid A [PMID 33212167]; benzo[a]pyrene [PMID 27901495]; benzo[e]pyrene [PMID 30157460]; methapyrilene [PMID 30157460].